Curated chemical-gene interactions, Comparative Toxicogenomics Database
Organism: Corbicula fluminea

The compound results in increased expression of protein:
- ABCB1, AQP1 (PMID 21526414)

The compound results in decreased expression of protein:
- ATP1A1 (PMID 21526414)

Effects on cell and tissue processes:
- the compound results in increased positive regulation of cell death, in Gills (PMID 21526414)
- the compound results in increased positive regulation of P-type sodium:potassium-exchanging transporter activity, in Gills (PMID 21526414)
- the compound results in increased xenobiotic transport, in Gills (PMID 21526414)

Compound: lead nitrate (MeSH C017461)
